A compound

Reactions
- this compound <=> Oxoicosatetraenoate + H2O (R10761, EC 4.2.1.152)
- this compound <=> Hydroxyepoxyicosatrienoate (R10766, EC 5.4.4.7)

The compound described above: Hydroperoxyicosatetraenoate
KEGG compound C20832

Comment
- Generic compound in reaction hierarchy

Cross-references
- PubChem: 254741298
